Possible Homo sapiens genes, matched automatically to the figure's text: EGFR, SPEN, NEDD4

Caption: Schematic of the core components belonging to the EGFR (A), Notch (B), and Dpp (C) signaling pathways. The relationships between different pathway members are indicated with arrows to denote activation or with bars to indicate repression. The genes included within shaded squares were identified in the screening as P-GS insertions close to their 5′ transcription start.
Paper: A Gain-of-Function Screen Identifying Genes Required for Vein Formation in the Drosophila melanogaster Wing. Cristina Molnar, et al. Genetics. 2006 Nov;174(3):1635-1659. PMC1667087, F igure  9.—
Pathway figure: F igure  9.—
